Curated chemical-gene interactions, Comparative Toxicogenomics Database
Organism: Gallus gallus

Interactions in context:
- [the compound results in increased abundance of Arsenic] which results in decreased activity of CAT protein (PMID 33518152)
- [the compound results in increased abundance of Arsenic] which results in decreased expression of CAT mRNA (PMID 33518152)
- [the compound results in increased abundance of Arsenic] which results in increased expression of GPT protein (PMID 33518152)
- [the compound results in increased abundance of Arsenic] which results in decreased expression of GPX1 mRNA (PMID 33518152)
- [the compound results in increased abundance of Arsenic] which results in decreased activity of GSR protein (PMID 33518152)
- [the compound results in increased abundance of Arsenic] which results in decreased expression of NFE2L2 mRNA (PMID 33518152)
- [the compound results in increased abundance of Arsenic] which results in decreased expression of SOD1 mRNA (PMID 33518152)
- [the compound results in increased abundance of Arsenic] which results in decreased expression of SOD2 mRNA (PMID 33518152)

Effects on cell and tissue processes:
- [the compound results in increased abundance of Arsenic] which affects eggshell formation, in Ovum (PMID 33518152)
- [the compound results in increased abundance of Arsenic] which affects glutathione metabolic process, in Liver (PMID 33518152)
- [the compound results in increased abundance of Arsenic] which affects glutathione metabolic process, in Kidney (PMID 33518152)
- [[the compound results in increased abundance of Arsenic] which affects glutathione metabolic process] which results in decreased abundance of Glutathione, in Liver (PMID 33518152)
- [[the compound results in increased abundance of Arsenic] which affects glutathione metabolic process] which results in decreased abundance of Glutathione, in Kidney (PMID 33518152)
- [the compound results in increased abundance of Arsenic] which results in decreased glutathione peroxidase activity, in Liver (PMID 33518152)
- [the compound results in increased abundance of Arsenic] which results in decreased glutathione peroxidase activity, in Kidney (PMID 33518152)
- [the compound results in increased abundance of Arsenic] which affects lipid catabolic process, in Liver (PMID 33518152)
- [the compound results in increased abundance of Arsenic] which affects lipid catabolic process, in Kidney (PMID 33518152)
- [[the compound results in increased abundance of Arsenic] which affects lipid catabolic process] which results in increased abundance of Malondialdehyde, in Liver (PMID 33518152)
- [[the compound results in increased abundance of Arsenic] which affects lipid catabolic process] which results in increased abundance of Malondialdehyde, in Kidney (PMID 33518152)
- [the compound results in increased abundance of Arsenic] which results in decreased oviposition (PMID 33518152)
- [the compound results in increased abundance of Arsenic] which results in decreased superoxide dismutase activity, in Liver (PMID 33518152)
- [the compound results in increased abundance of Arsenic] which results in decreased superoxide dismutase activity, in Kidney (PMID 33518152)
- [the compound results in increased abundance of Arsenic] which affects urate metabolic process, in Serum (PMID 33518152)
- [[the compound results in increased abundance of Arsenic] which affects urate metabolic process] which results in increased abundance of Uric Acid, in Serum (PMID 33518152)

Compound: Arsanilic Acid (MeSH D001147)
